ATXN3 (ataxin 3)
Signalling relations curated in SPIKE. Organism: Homo sapiens.

- Interacts with: PLCG1 [PMID 17474147]; ARHGAP19 (IP) [PMID 16713569]; UBQLN1 [PMID 17082820]; PSMD7 [PMID 12944474]; RAD23A (IP) [PMID 16713569]; RAD23B (IP) [PMID 16712842, 16713569]; PHAF1 (Y2H) [PMID 16713569, 17145710]; VCP (IP) [PMID 12944474, 16713569]; UBC [PMID 12944474]; CASP3 (IP) [PMID 16713569]; CASP1 (IP) [PMID 16713569]; TEX11 (IP) [PMID 16713569]; EWSR1 (IP) [PMID 16713569]; PICK1 (IP) [PMID 16713569]